Curated lipid reactions of one Mus musculus enzyme (SwissLipids):

- prostaglandin H2 + NADPH + H(+) => prostaglandin F2alpha + NADP(+) [RHEA:45314]

The entry described above is Akr1b7 (Aldo-keto reductase family 1 member B7, P21300), Mus musculus.